A lipid-related gene of Homo sapiens (LIPID MAPS Proteome Database).

EC Number: 2.4.1.-
Summary: The protein encoded by this gene is a Golgi stack membrane protein that is involved in the creation of sialyl-Lewis X antigens. The encoded protein can direct the synthesis of the E-selectin-binding sialyl-Lewis X moiety. [provided by RefSeq, Jul 2008]
Catalytic Activity: GDP-L-fucose + alpha-2,3-Neu-N-acetyl-1,4- beta-D-galactosyl-N-acetyl-D-glucosaminyl-R = GDP + alpha-2,3-Neu- N-acetyl-1,4-beta-D-galactosyl-(alpha-1,3-L-fucosyl)-N-acetyl-D- glucosaminyl-R.
Function: May catalyze alpha-1,3 glycosidic linkages involved in the expression of sialyl Lewis X antigens.
Pathway: Protein modification; protein glycosylation.
Similarity: Belongs to the glycosyltransferase 10 family.
Subcellular Location: Golgi apparatus, Golgi stack membrane; Single-pass type II membrane protein. Note=Membrane-bound form in trans cisternae of Golgi.
Tissue Specificity: Leukocytic/myeloid lineage cells.
KEGG pathways: Glycosphingolipid biosynthesis - lacto and neolacto series; Metabolic pathways; Other types of O-glycan biosynthesis
GO function: alpha-(1->3)-fucosyltransferase activity (TAS); fucosyltransferase activity (TAS)
GO process: CD4-positive, CD25-positive, alpha-beta regulatory T cell differentiation (IEA); fucosylation (TAS); leukocyte migration involved in immune response (IEA); L-fucose catabolic process (NAS); protein glycosylation (TAS)
GO component: Golgi apparatus (TAS); integral component of membrane (TAS); membrane (IDA)
Domains: Glycosyl transferase, family 10

This is FUT7, fucosyltransferase 7 (alpha (1,3) fucosyltransferase) (Homo sapiens).